MOCO_RNA_motif regulon
Vibrio angustum S14, RegPrecise 3

Biological process: Molybdopterin biosynthesis; Molybdenum homeostasis
Effector: Molybdenum
Regulator family: RF01055
Regulog: MOCO_RNA_motif - Vibrionales
Regulator type: RNA regulatory element
Size: 4 genes in 1 operons
Method: comparative genomics reconstruction; positions are relative to the first gene's start codon

Regulated operons:
Operon moaA-moaC-moaD-moaE
  Element: ATAACTGCCATAACT... at -159 (score 87.1)
  moaA (VAS14_05523): Molybdenum cofactor biosynthesis protein MoaA
  moaC (VAS14_05518): Molybdenum cofactor biosynthesis protein MoaC
  moaD (VAS14_05513): Molybdenum cofactor biosynthesis protein MoaD
  moaE (VAS14_05508): Molybdenum cofactor biosynthesis protein MoaE
